Curated chemical-gene interactions, Comparative Toxicogenomics Database (part 1 of 2)
Organism: Mus musculus

The compound results in decreased expression of mRNA:
- A2m, Aard, Abcb8, Abcc3, Abcc6, Dcc, Ackr3, Acnat2, Acot1, Acox2, Acp3, Acsbg3, Acta1, Adam32, Adam7, Adamdec1, Adamts4, Adarb2, Adck1, Add2, Adgrg7, Adhfe1, Adipor2, Afdn, Ahsp, Akap5, Akr1c19, Aldh1a1, Aldoc, Alox8, Alpk2, Angptl4, Ankmy1, Ankrd53, Ankrd55, Aox4, Ap1s3, Apod, Appbp2, Aqp5, Arc, Arfgef3, Arhgap12, Arhgap8, Ark2c, Armh4, Arsj, Art3, Asb12, Asb7, Asb9, Asic3, Astx6, Asz1, Atf7ip2, Atoh7, Atp6v0a4, Atp6v1c2, Avp, B3gnt3, B4galt5, Barhl2, Batf3, Bcl2l12, Bex1, Bex2, Bmerb1, Bmp2k, Bmp3, Bmp5, Bmp7, Bpifb1, Bpifb5, Brf2, Bsn, Btbd17, Btbd8, Btnl7-ps, C2cd5, C4bp, Cabp1, Calca, Calcr, Capn11, Ca10, Ca12, Ca6, Ca8, Traf4, Casq2, Catsper1, Catsper4, Catsperd, Ccdc40, Ccdc63, Ccdc87, Ccl11, Ccl24, Ccl9, Ccnb1ip1, Ccno, Ccpn-ps, Ccser1, Cd160, Cd2, Cd209f, Cd209g, Cd27, Cd36, Cd5l, Cd7, Cda, Cdh10, Cdk5r2, Ceacam1, Ceacam10, Ceacam2, Cfap126, Cfap206, Cfap221, Cfap44, Cfap54, Cfap70, Cfi, Chd7, Chgb, Chia1, Chodl, Chrm3, Chrna3, Chrna4, Cilp, Cited4, Ckmt1, Clcn2, Cldn10, Cldn4, Cldn8, Clec10a, Clec12b, Clec4a2, Clec4b1, Clic6, Clu, Cma1, Cnpy1, Col9a3, Copz1, Cp, Cpa3, Cpb1 (PMID 32186404)
- Cpn1, Cpn2, Cpne7, Cpsf4l, Crabp1, Creb3l4, Crhbp, Crisp2, Crocc2, Crygn, Csmd2os, Cspp1, Cth, Ctnna3, Ctsg, Cux1, Cwc22, Cxadr, Cyb561, Cyp1b1, Cyp3a13, Cyp4f14, D3Ertd751e, D7Ertd443e, Dact2, Dapl1, Dclk3, Dct, Defb41, Degs2, Dennd11, Dennd1b, Derl3, Dgkk, Dglucy, Dguok, Dhcr24, Dipk1c, Disc1, Dlg2, Dnah1, Dnah2, Dnah9, Dnajb4, Dnajc22, Dpep1, Dppa4, Dusp23, Dusp26, Dydc2, Ear10, Ecrg4, Edn2, Ednrb, Eef1a2, Efcab8, Efr3a, Egfem1, Egr3, Elapor1, Elavl3, Eldr, Elovl2, En2, Enkur, Eno4, Enpp1, Entpd3, Eomes, Epm2a, Eppk1, Erc1, Erich2, Espl1, Esyt3, Etnk1, Exosc7, Extl1, Eya2, Eya4, F13a1, Fabp1, Fam131c, Fam181a, Fam20b, Sack1e, Sack1g, Far2, Fastkd1, Fbxo39, Fbxo41, Fbxw14, Fbxw22, Fbxw26, Fbxw27, Fcer1a, Fcmr, Fetub, Fgb, Fgf14, Fgl1, Fitm1, Fmo1, Folr2, Foxd2os, Foxd4, Foxj1, Fpr1, Fpr-rs6, Fry, Fut2, Fxyd3, Gabpb2, Gabra2, Gabrp, Gal3st1, Galnt14, Galr2, Galr3, Garin5a, Gdf10, Gdpd2, Gfra2, Ggt1, Ggt6, Gimap7, Gkn3, Glt6d1, Glyat, Gmds, Gnal, Gnas, Gnat2, Gnmt, Gpcpd1, Gpd1, Gpihbp1, Gpm6b, Gpr135, Gpx2, Grin3a, Grm1, Grp, Gsdmc2, Gucd1, Gulo, Gxylt2, H2ap, H2-M10.1, H2-M2 (PMID 32186404)
- H2-T10, H2-T22, Hamp2, Hapln2, Hcar2, Hdac9, Henmt1, Hepacam, Hfe, Hgfac, Hhatl, Hid1, H2ac19, Hkdc1, Hnf1a, Hormad2, Hpca, Hpx, Plaat1, Hs3st3a1, Hs3st3b1, Hsbp1l1, Hsd11b1, Hsd3b2, Hspb3, Htr1f, Htr2a, Hyal3, Hyal6, Idi1, Ifi203, Ifi205, Ifitm1, Ifitm3, Igfl3, Ighv1-64, Igsf1, Igsf21, Igsf5, Il10rb, Il17b, Il17rc, Il21r, Il34, Il36g, Inf2, Inmt, Inpp1, Inpp5b, Iqub, Irf3, Irf7, Irx1, Isg15, Isg20, Jph1, Kank4, Katnal2, Kbtbd8, Kcna7, Kcne3, Kcnj11, Kcnj3, Kcnk9, Kel, Khdc1a, Khdc1b, Khdrbs2, Kif17, Kiss1, Klf5, Klf8, Klhdc7a, Klhl40, Klhl5, Klk1, Klk1b3, Klk1b4, Klk1b5, Klk1b8, Klra12, Klra13-ps, Klra15, Klra18, Klra20, Klra22, Klra3, Klra5, Klra6, Klrb1f, Klrc1, Klre1, Klri2, Klrk1, Kng1, Kremen2, Krt17, Krt23, Krt42, Krt86, Krt87, Krtap4-16, Ky, Ldah, Lefty1, Lgi3, Lgr5, Lhfpl3, Lhx1, Lin7a, Lipf, Lrguk, Lrp1b, Lrrc2, Lrrc3b, Lrrc43, Lrrc4c, Lrrc51, Lrrc63, Lrrn1, Lrrn2, Lsm12, Luzp2, Ly6a, Ly6c1, Ly6g6e, Ly6g6f, Ly6i, Ly75, Lypd9, Mageb5, Map4k2, Masp1, Masp2, Mb, Mbd3l2, Mboat7, Mcoln2, Mcpt4, Me3, Med13, Mei1, Mettl14, Slc60a1, Mgat4c, Mia, Minar1, Mlc1, Mocos, Morn1 (PMID 32186404)
- Mrgprb2, Ms4a2, Msc, Msmo1, Msx2, Muc1, Muc20, Mug1, Mug2, Mup1, Mybpc1, Mybpc2, Mybpc3, Mybph, Mycl, Myh2, Myh3, Myo18b, Nav3, Ncald, Ndrg2, Ndufs4, Neu4, Nexmif, Nfasc, Nfe2, Ngef, Nkg7, Nkpd1, Nkx6-2, Nlrp12, Nlrp4b, Nlrp5-ps, Nlrp6, Nme8, Notch4, Nphs1, Npy2r, Nr0b2, Nr1h4, Nr1i2, Nrap, Nrxn3, Nsa2, Nt5dc3, Nt5e, Ntrk1, Nudt19, Oas1a, Oas1f, Oas2, Oaz3, Olfr197, Olfr257, Oog1, Oprm1, Or10d3, Or10v1, Or11g1, Or11i1, Or2o1, Or4c108, Or4f57, Or51aa5, Or5b101, Or6z3, Or7g32, Or8a1b, Otx1, Padi2, Pak5, Pank1, Pax4, Pbld1, Pbld2, Pcdh15, Pcdh8, Pcdh9, Pck1, Pcsk9, Pcyt1b, Pdcl2, Pde1c, Pdgfrl, Pdzph1, Pf4, Phactr3, Phf20l1, Phyhipl, Pi16, Pigr, Pira1, Pitx3, Piwil2, Pkd2l1, Pla1a, Pla2g4f, Pla2g7, Plb1, Plin5, Plk5, Plppr1, Pmis2, Pnlip, Pnpla3, Pnpo, Pot1a, Pou5f1, Ppef1, Ppfia2, Ppp1r17, Ppp2r2c, Ppp2r3a, Prdm16os, Prdm6, Prdm8, Prg3, Prkag3, Prkca, Prkce, Prmt6, Proc, Prom1, Prrg1, Prrg4, Prss28, Prss29, Prss32, Prtg, Psg22, Psg27, Pstpip2, Ptcd3, Ptger3, Ptprz1, Pxdc1, Rab15, Rab37, Rab7b, Rap1gap, Rasal1, Rassf10, Rassf6, Rbsn, Rec8, Reg4, Rexo5, Rgs13, Rgs17, Rgs6 (PMID 32186404)
- Rgs9, Rhag, Rims1, Rims3, Riox1, Rit2, Rln3, Rmnd1, Rnf144b, Rnf157, Rnf183, Rnf225, Rnf43, Ros1, Rpl22l1, Rps6, Rps6kb2, Rptoros, Rrp15, Rsf1os2, Rtn4r, Saxo2, Sbspon, Scfd2, Scgb1c1, Scgb2b26, Scgb2b27, Scgb3a1, Scmh1, Scn3a, Scn3b, Sectm1b, Sectm1a, Selenov, Sema3a, Serhl, Serpina1f, Serpina3i, Serpina3l-ps, Serpinb12, Serpinb1c, Serpinb5, Serpine1, Serpini2, Sertm1, Sgsm2, Sh2d4b, Sh3rf2, Shank1, Shc4, Shpk, Sidt1, Siglec1, Six6, Slc10a6, Slc13a1, Slc17a6, Slc18a2, Slc1a3, Slc22a1, Slc24a2, Slc25a31, Slc25a46, Slc26a6, Slc34a3, Slc35d3, Slc35f4, Slc35g1, Slc37a1, Slc47a1, Slc5a4b, Slc5a8, Slc6a1, Slc6a18, Slc6a2, Slc7a11, Slc7a14, Slc7a8, Slc9a2, Slco4a1, Slco6c1, Slfn9, Smim43, Smug1, Sncg, Sned1, Sorcs2, Sorcs3, Sostdc1, Sox11, Sox17, Sox5, Sox8, Sox9, Sp5, Spa17, Spam1, Spdef, Speer4d, Sprr2f, Spx, Sqle, Srbd1, Srprb, Ssu2, St6galnac5, St8sia4, Stat4, Steap4, Sting1, Strada, Stum, Stx18, Stx1b, Sult1d1, Sult5a1, Sv2b, Sv2c, Svopl, Syn2, Syngr1, Syt15, Tac2, Tac4, Tacstd2, Tap2, Tas2r130, Tbx18, Tcl1b5, Tdo2, Tesc, Tex13c3, Tgm5, 1700020L13Rik, Them7, Thnsl1, Thsd7b, Klf11, Timd2, Timd4, Tlx1, Tm4sf4, Tm7sf2, Tmc7, Tmed6, Tmem114, Tmem117, Tmem132e, Tmem163, Tmem176a (PMID 32186404)
- Tmem176b, Tmem213, Tmem218, Tmem220, Tmem67, Tmie, Tmigd1, Tmprss13, Tnfrsf11b, Tnfrsf21, Tnfsf13b, Tnnc2, Tnni2, Tnnt1, Tnnt3, Tns4, Tpsab1, Tpsb2, Tpsg1, Tpte, Trdv2-2, Trh, Trim23, Trim30b, Trim30d, Trim5, Trim6, Triml1, Trpm3, Trpm6, Tshr, Tspan33, Ttc6, Ttr, Tuft1, Txk, Ubxn7, Ulk4, Upk2, Urah, Usf1, Usp11, Usp25, Usp47, Vgll3, Vil1, Vit, Vmn1r53, Vmn2r43, Vmn2r71, Vps35l, Vps4b, Vps52, Vsig1, Vstm2a, Vwa3b, Vwce, Vwf, Vxn, Wdr72, Wdr86, Wdr93, Wdr95, Wfdc15b, Wfdc3, Wfikkn2, Wnk2, Wnk4, Wnt4, Wnt6, Wnt8a, Ywhae, Zbtb12, Zfand4, Zfa-ps, Zfp146, Zfp300, Zfp750, Zfp941, Zfp943, Zfp950, Zfp984, Zmynd12, Zp3, Zp3r (PMID 32186404)
- Abcc5, Apoe, Bcl2l1, C3, Ccl2, Ccnd1, Cdh1, Cdk2, Cdkn1a, Cebpa, Ctsd, Dhfr, Dok1, Egln1, Epb42, Etv6, Flvcr1, Gata1, Grin2d, Hdac6, Icam1, Igf2, Itga1, Itgb1, Junb, Kdr, Kit, Lrg1, Macrod1, Maea, Mapk14, Mdm2, Myc, Ncam1, Pcna, Pten, Selp, Selplg, Slc12a4, Stat3, Stat5a, Tacc1, Thbs1, Vegfa (PMID 21048042)
- Akt2, Aldh1b1, Bcl10, Cd74, Cyb5a, Cyb5r3, Cyba, Cybb, Cyp1a2, Cyp3a25, Cyp4a12a, Dld, Dmbt1, Elovl3, Gemin6, Gstp1, Hsd17b11, Hsd3b1, Hsd3b5, Hspa13, Hspa1a, Hspb1, Ldha, Mbl1, Mgst1, Mup20, Ndufb3, Nfe2l2, Or4x13, Paqr7, Pgrmc1, Prdx1, Prnp, Rac1, Reg3b, Rps6kb1, Sdha, Slc10a2, Spn, Thrb (PMID 24967385)
- Alox12, Calb1, Ca5b, Gcnt3, Hhip, Il17rb, Klhl29, Lbp, Lct, Lrp2, Mgll, Naip5, Pfkfb3, Pgf, Pik3ap1, Plec, Prap1, Ptgds, Sct, Tfrc, Uox (PMID 22553218)
- Ano2, Coch, Epha6, Fstl1, Hoxa9, Kcne1, Myh6, Myh7, Olah, Pate4, Serpina11, Serpina1b, Serpina1d, Serpina1e, Spock1, Wnt7a (PMID 21810550)
- Adra2c, Bex4, Cldn5, Cpxm2, Gli1, Hdc, Hoxd8, Kctd12, Lsp1, Ltbp4, Maoa, Slc29a1, Tcf21, Tgfbi, Zeb1 (PMID 15289156)
- Adam9, Agtpbp1, Gnao1, Gorab, Itga2, Itga3, Lamb1, Lrrc3, Nr1d1, Ptpra, Rcvrn, Tbr1, Tnfsf10, Xrcc1 (PMID 16169203)
- Bcl2, Ccnb1, Ccnd2, Cdkn1b, Cdkn1c, Mki67, Trp53 (PMID 31593742)
- Ar, Egfr, Esr1, Igf1, Mapk3, Pgr (PMID 11880592)
- Cebpb, Fas, Lep, Pparg (PMID 18359623)
- Bax, Bid, Dffa (PMID 30056207)
- Cyp11a1, Cyp17a1 (PMID 21624456)
- Hoxa10, Hoxa11 (PMID 16402032)
- Ctsk (PMID 17295206)
- Il13ra2 (PMID 29624291)
- Lamc2 (PMID 14871586)
- Limk1 (PMID 28938591)
- Nr2f2 (PMID 27181934)
- Prr5l (PMID 27539829)
- Ptgs1 (PMID 34942354)
- Star (PMID 17332522)
- Tnfsf11 (PMID 11459812)

The compound results in increased expression of mRNA:
- A2ml1, Abca4, Abca5, Abca6, Abcc8, Abcc9, Abl1, Abtb3, Acacb, Acad10, Acot4, Adcy5, Adgrd1, Adgrg6, Adh7, Adrb1, Ahsg, Alox12e, Ampd3, Ank1, Ank2, Ano2, Anxa6, Ap3b2, Aplp1, Apoa5, Apobec2, Apol10b, Apol6, Apol7a, Apol7c, App, Aqp7, Arhgap15, Arhgap22, Arhgef15, Arhgef26, Arl14, Armc9, Asb2, Asph, Astn1, Avil, B3galt1, Baalc, Adgrb3, Baiap2l2, Baiap3, Banp, Batf, Bcan, Bcar3, Bcl11b, Bdh1, Bdnf, Bean1, Best1, Bhlha9, Bhlhe41, Bmp8b, Bnc1, Brinp1, Brinp3, Btbd9, Btla, C1qtnf3, C5ar1, C6, C8a, Cabp4, Cacna1s, Camp, Capn3, Ca13, Ca14, Ca3, Cav3, Ccdc141, Ccdc184, Ccdc88b, Cck, Ccl12, Ccl8, Cd226, Cd300c2, Cd300ld3, Cd300lf, Cd79a, Cd79b, Cd9, Cdkn2b, Ceacam19, Celf3, Cemip, Cep78, CES2, Ces2a, Ces2b, Ces2e, Ch25h, Chil3, Chil4, Chrm1, Chst3, Clba1, Clcn1, Clcn6, Cldn11, Cldn15, Cldn5, Cnih2, Cnksr2, Cntfr, Cobll1, Col12a1, Col14a1, Col6a2, Col6a4, Col6a6, Col8a1, Col9a2, Copg2os2, Coro6, Cpe, Cpeb1, Cpeb2, Cpxm1, Cracdl, Crb2, Creb3l3, Creg2, Cryaa, Csf3, Cspg4, Cstdc4, Ctcflos, Cthrc1, Ctxn3, Cubn, Cxcl13, Cxcr5, Cxcr6, Cybrd1, Cyct, Cyp26b1, Cyp2c29, Cyp2s1, Cyp4b1, Cyp51, Dclk1 (PMID 32186404)
- Dctn4, Defa4, Dennd5b, Dhx9, Dio3os, Dll1, Dll3, Dnajb5, Dner, Dnm1, Dnmt3l, Doc2b, Dpp6, Dpy19l3, Drp2, Dscam, Dst, Duoxa2, Ebf3, Efna3, Endou, Epha3, Epha4, Epha8, Erp27, Esm1, Eya1, F11, F8, Fabp3, Fam169b, Fam184b, Fam209, Fbn2, Fbxw11, Fcer2a, Fer1l4, Ffar2, Ffar4, Fgf12, Fgf2, Fgf22, Fgr, Fhad1, Fjx1, Flrt3, Fmo3, Fn1, Fndc5, Foxc1, Foxc2, Foxp2, Fras1, Fv1, Fzd6, Fzd9, Gab2, Gabra3, Gabrb1, Gabrd, Gabrr1, Galm, Galnt13, Galnt5, Galntl5, Gapt, Gdap1l1, Gdf3, Gdf6, Gdnf, Gdpgp1, Ggt5, Gimap3, Gja3, Gja6, Gjb3, Gjb4, Gjb5, Gjb6, Gng8, Gp6, Gpam, Gpm6a, Gpnmb, Gpr176, Ackr5, Gpr82, Gpr83, Gprin1, Greb1l, Grem2, Gria1, Gria2, Grip1, Grm8, Gsg1l, Gsta1, Gsta2, Gstt1, Gstt4, Gzmb, Gzmc, Gzmd, Gzme, Gzmf, H1f2, H2-Ab1, H2-DMa, H2-Eb1, H4c9, Hc, Heatr5a, Hgf, Hmcn1, Hmcn2, Hoxa1, Hoxa2, Hoxa5, Hoxa7, Hoxaas2, Hoxaas3, Hoxb2, Hoxb9, Hoxc9, Hrc, Hsd17b2, Hsf4, Hspb7, Htr2b, Hvcn1, Hyou1, Icos, Igbp1, Igf1r, Igfbp2, Igh, Ighm, Ighg, Ighg3, Ighv1-31, Ighv14-4, Ighv1-47, Ighv1-56, Ighv1-62-1, Ighv1-66, Ighv1-72, Ighv1-77, Ighv4-2, Ighv5-12-4, Igh-VJ558 (PMID 32186404)
- Igk-V1, Igkv1-132, Igkv1-133, Igkv1-135, Igkv14-111, Igkv19-93, Igkv2-116, Igkv3-12, Igkv3-4, Igkv4-51, Igkv4-55, Igkv4-63, Igkv4-86, Igkv6-14, Igkv8-16, Igkv8-34, Igkvk33-85, Iglv1, Il12b, Il33, Il6, Insc, Irf4, Isx, Itch, Itga1, Itga4, Itga5, Itgb3bp, Itgbl1, Itprid1, Jag1, Jakmip1, Jph2, Kcna1, Kcnc4, Kcnd3, Kcne2, Kcne5, Kcnf1, Kcnj12, Kcnk10, Kcnk2, Kcnma1, Kcnmb4, Kcnmb4os2, Kctd15, Kctd8, Khdc4, Kif21a, Kif26b, Klhl4, Klk1b11, Klra2, Klra23, Krt15, Krt2, Krtap3-2, Ksr1, Lama1, Lbh, Lcorl, Ldb3, Ldlr, Lefty2, Lgals2, Lgi2, Lgr6, Lhfpl2, Lhfpl4, Lhx6, Lifr, Lilra5, Lin7b, Neurl3, Lingo1, Lingo4, Lpp, Lratd1, Lrrc15, Lrrc34, Lrrn4, Lsm14b, Ltbp2, Ly6k, Lypd5, Lypd6b, Lyrm7, Map3k9, Marchf3, Marveld1, Mas1, Mbd2, Mbnl1, Mdn1, Megf6, Meig1, Mela, Mettl16, Mfap4, Mid1, Mkx, Mlana, Mlip, Mmd2, Mmp12, Mmp17, Mmp8, Mmrn1, Mob1a, Morn2, Ms4a1, Ms4a3, Ms4a6c, Ms4a6d, Msh5, Msi1, Msln, Mtcl1, Mtm1, Mtmr7, Muc16, Muc2, Mustn1, Mycn, Myl10, Myl4, Myo16, Myocd, Myom1, Myom2, Kat7, Mzb1, Nacad, Nat8f3, Nat8l, Ncam1, Ndufs3, Nfkb1, Nfkbie, Ngfr, Nid2, Nipal4, Nkain4, Nmt2, Nmur2, Nod2, Npnt, Nppc, Npr3 (PMID 32186404)
- Npy1r, Nr1h3, Nrxn1, Nts, Nudt4, Nudt6, Nxpe5, Nxph1, Olfm2, Or12k7, Or2aa1, Or2y13, Or2y14, Or3a4, Or51e1, Or5ac19, Or5t5, Or7g29, Or9a4, Osbpl6, Otud7a, P2rx1, P2rx5, P2ry1, P4ha3, Pag1, Pak2, Pak3, Paqr9, Pcdh10, Pcdh17, Pcdhga4, Pclo, Pcnx2, Pcolce2, Pde4dip, Pde6h, Pde7b, Pde8b, Pdlim7, Pgam2, Pgpep1l, Phf24, Phf8, Pih1d2, Pinlyp, Pitpnc1, Plbd1, Plcb1, Plcd4, Plekhg3, Plin4, Plxna2, Plxna4, Plxnc1, Pmepa1, Pmfbp1, Podn, Pou3f1, Ppargc1b, Ppbp, Ppp1r16b, Prg2, Prg4, Prima1, Cavin3, Prkcq, Proca1, Prok2, Prokr1, Prpf6, Prr15, Prss16, Prxl2a, Psd4, Psma3, Ptchd1, Ptgdr, Ptpn5, Ptprb, Ptprg, Ptpru, Ptprv, Qrfp, Rab11b, Rab42, Rab6b, Rad51b, Rai1, Rai14, Rarres1, Rasl11b, Rbfox3, Rbm46, Rbmxl2, Rdh13, Rell2, Reln, Rerg, Retnlg, Rgcc, Rgs16, Rgs7, Rhobtb2, Rimkla, Rnf4, Rpp25, Rrad, Rragd, Rtn1, Rxfp2, S100a9, Scd3, Scin, Scnn1b, Sdr39u1, Fut2b, Sel1l, Sema3d, Sema3e, Sema6d, Serac1, Serpina11, Serpina9, Serpinb2, Sesn2, Setd5, Sgca, Sgpp2, Siglecf, Six4, Slamf6, Slc12a5, Slc15a3, Slc16a10, Slc17a9, Slc22a2, Slc26a3, Slc26a7, Slc27a2, Slc2a4, Slc35f1, Slc35f3, Slc38a11, Slc5a3, Slc6a17, Slc6a4, Slc6a7, Slc7a2, Slc7a3, Slc8a1 (PMID 32186404)
- Slco1a4, Slco2a1, Slitrk6, Sncb, Socs2, Spaca1, Spaca5, Spink2, Sptb, Srd5a1, Srgap1, Stbd1, Stfa1, Stfa2, Stfa3, Stim1, Stra6l, Susd3, Syt4, Sytl2, Tal2, Tbc1d31, Tbc1d8, Tbc1d9, Tcp11, Tcra, Tdrd12, Tenm2, Tent5b, Tescl, Tff3, Thsd4, Timm9, Tma16, Tmc5, Tmem131l, Tmem151a, Tmem178, Tmem182, Tmem200a, Tmem245, Tmem26, Tmem263, Tmem273, Tmem86b, Tmod1, Tmprss7, Tmsb15a, Tnfrsf13b, Tnfrsf14, Tnfrsf26, Tnfrsf9, Tpbgl, Tpcn1, Trdn, Treml4, Trf, Trhr, Tril, Trp73, Trpm2, Trpv3, Tspan10, Ttc24, Ttl, Tulp2, Ubap2l, Ube2i, Ubxn7, Unc5cl, Unc79, Upk3b, Usp15, Vcam1, Vcl, Vmn1r227, Vsnl1, Vwa5a, Wbscr25, Wdr70, Wfdc21, Wipf3, Wnt9b, Xirp1, Xkr8, Zcchc12, Zfp386, Zfp469, Zfp704, Zfp974, Zmiz1, Zmynd11 (PMID 32186404)
- Acss1, Aktip, Alcam, Aldoa, Alpl, Ank, Anxa3, Aoc1, Arg1, Arpc1b, Ass1, Atp6v1a, Atp6v1b2, Bcat1, Bhlhe40, Bsg, C1qa, C3, Capg, Capn5, Ca2, Cd14, Cd24a, Cd55b, Cd68, Cdcp1, Ceacam1, Cebpb, Cela1, Cfi, Cftr, Ckmt1, Cldn7, Clu, Cndp2, Col6a3, Cp, Cstb, Ctsa, Ctsb, Ctsc, Ctsh, Ctsl, Cyb561, Ddit4, Elf3, Eno1, Epcam, Erbb3, Ezr, Fam20c, Fam3d, Fcgbp, Fos, Fut2, Fxyd3, Gadd45a, Gbp2, Glb1, Gng5, Golm1, Gsr, Gsto1, Gstt2, Gusb, Hoxb6, Hsd17b11, Ier3, Ifi202b, Ifit1, Ifit3, Inhbb, Irf7, Isg15, Jak3, Kcnn4, Krt13, Krt19, Krt8, Lamb3, Lamc2, Lcn2, Lgals3, Lgals3bp, Lrg1, Lsr, Ltf, Ly6a, Ly6e, Man2b1, Mgst3, Mknk2, Mmp7, Muc1, Myb, Myh14, Myo1d, Nfkbiz, Nherf1, Padi1, Padi2, Pafah1b3, Pepd, Pglyrp1, Pigr, Pkp2, Pld3, Prom1, Psmb10, Psmb8, Qsox1, Rasa4, Reep5, Sat1, Scarb2, Shisa5, Skap2, Slc39a4, Slc39a8, Slc44a4, Spp1, Sprr1a, SPRR2A, Sprr2b, Sprr2c-ps, Sprr2e, Sprr2f, Sprr2g, Sprr2i, Spsb1, Sptlc2, Stard3, Stat3, Tacstd2, Trp53inp2, Ubl3, Uox, Wfdc2, Xdh (PMID 15289156)
- Abcb1b, Bcl10, Ca12, Card11, Cd38, Cd44, Cd48, Crhr2, Fcrla, Flt3l, Il1rn, Itgam, Lair1, Lhcgr, Pirb, Ly6d, Nr1h4, Nr5a2, Nupr1, P2rx7, Pdgfb, Pnoc, Pou2af1, Serpinb12, Sftpd, Tlr1, Tnfrsf17, Tyrobp, Usf1, Was, Zp3 (PMID 22553218)
- Apaf1, Cacna1g, Cacnb2, Carm1, Ces1a, Cidec, Cyp4a14, Defa-rs4, Dusp9, Extl3, Fgf13, Fgf17, Gadd45g, Gpcpd1, Gpx1, Grk3, H2-T24, Hamp2, Ins2, Map3k6, Mycs, Nlrp10, Nras, Ntrk1, Sod1, Sult1e1, Sult3a1, Vldlr (PMID 24967385)
- Cxcl15, Cyp11a1, Dhh, Foxa2, Gli1, Hao2, Hhip, Hoxa13, Igkv5-43, Jchain, Lipf, Nkx3-1, Pitx1, Prlr, Prss35, Serpina3a, Serpina5, Six1, Slc47a1, Slpi, Wnt5a (PMID 21810550)
- Bmp4, Btf3, Clns1a, Gdf15, Gtf2b, Gyg1, Hoxa4, Kcnab1, Mapk10, Pfn1, Ptpra, Smarca5, Snx1, Ube2m (PMID 16169203)
- Angpt1, Bmi1, Cdkn1b, Epb41, Ptprc, Rbbp8, Thpo (PMID 21048042)
- Areg, Krt14, Krt18, Krt5, Wnt4 (PMID 24365114)
- Cbr1, Foxo1, Mcam, Stra8 (PMID 34942354)
- Ccnb1, Ccne1, Cdkn1a, Star (PMID 26792615)
- Bglap, Runx2, Sp7 (PMID 24872432)
- Cyp17a1, Esr1, Pgr (PMID 18281260)
- Gpx3, Nfe2l2 (PMID 23295412)
- Mir17, Mir20a (PMID 28938591)
- Bcl2 (PMID 30056207)
- Casp3 (PMID 17295206)
- Cckar (PMID 31593742)
- Dlk1 (PMID 18359623)
- Esr2 (PMID 16857750)
- Fabp4 (PMID 30920877)
- Fasn (PMID 27181934)
- Gjb2 (PMID 12370124)
- Hoxa10 (PMID 16632680)
- Igf1 (PMID 10965916)
- Il4 (PMID 16169028)
- Mt1 (PMID 11551972)
- Pcna (PMID 16985261)
- Sgk1 (PMID 29624291)
- Tnfrsf11b (PMID 11459812)
- Tnfsf11 (PMID 19401787)
- Tyr (PMID 21071833)

The compound affects the expression of mRNA:
- Acsbg1, Acsl6, Adcy2, Agr2, Alk, Angptl1, Anxa8, Camta1, Coch, Dmkn, Etl4, Foxa2, Galc, Gngt2, Hspa12a, Kalrn, Klhl42, Klrc3, Map7d2, Mmp7, Nrn1, Nudt10, Olfml2a, Pcsk5, Pkib, Ppt1, Pramel13, Prap1, Rbp7, S1pr5, Serpinb11, Tnc, Tns1, Ttll10 (PMID 32186404)
- Cat, Gsr, Hamp (PMID 24967385)
- Ctsk, Runx2 (PMID 17166402)
- Ptgds, Ptges (PMID 34942354)
- Ifng (PMID 14636701)
- Ihh (PMID 21810550)

The compound results in decreased expression of protein:
- Bcl2, Bcl2l1, Casp3, Ccnd1, Myc, Ptgs2, Rela, Vegfa (PMID 21078540)
- Ighg, Il10 (PMID 29982808)
- Sox17, Wnt4 (PMID 32186404)
- Gli1 (PMID 20395211)
- Lep (PMID 18359623)
- Limk1 (PMID 28938591)
- Ptgs1 (PMID 34942354)
- Sod1 (PMID 24967385)

The compound results in increased expression of protein:
- Runx2, Tnfsf11 (PMID 24872432)
- Cdkn1a (PMID 31593742)
- Esr2 (PMID 27634370)
- Il4 (PMID 16169028)
- Pcna (PMID 10965916)
- Pgr (PMID 16857750)
- Ptgs2 (PMID 34942354)
- Six1 (PMID 21810550)
- Sod2 (PMID 23526725)

The compound results in decreased activity of protein:
- Cat, Gsr (PMID 24967385)
- Ada (PMID 7853360)
- Akr1c19 (PMID 15930748)
- Lpl (PMID 9414485)
- Nat2 (PMID 18280460)
- Nos2 (PMID 11308324)

The compound results in increased activity of protein:
- Esr1, Esr2 (PMID 19495926)
- Ahr (PMID 17869316)
- Cftr (PMID 15155835)
- Nqo1 (PMID 12628514)

The compound results in increased cleavage of protein:
- Casp3 (PMID 25756279)
- Parp1 (PMID 21078540)

The compound binds to protein:
- Esr1 (PMID 11162928)
- Esr2 (PMID 19913605)

The compound results in decreased phosphorylation of protein:
- Akt1 (PMID 21078540)

The compound results in increased activity of protein mutant form:
- Cftr (PMID 15155835)

The compound affects the expression of protein:
- Foxa2 (PMID 32186404)

The compound results in decreased methylation of promoter:
- Hmgn5 (PMID 22109888)

The compound results in decreased secretion of protein:
- Ifng (PMID 14636701)

The compound analog results in decreased expression of protein:
- Tlr4 (PMID 25447760)

Interactions in context:
- the compound inhibits the reaction [bisphenol A results in decreased methylation of A gene] (PMID 20568270)
- the compound inhibits the reaction [Streptozocin results in increased activity of ACHE protein] (PMID 28259689)
- [Zinc Sulfate co-treated with the compound co-treated with CSF1 protein co-treated with TNFSF11 protein] results in decreased expression of ACP5 mRNA (PMID 17295206)
- Tetrachlorodibenzodioxin inhibits the reaction [the compound results in decreased activity of ADA protein] (PMID 7853360)
- the compound binds to and results in increased activity of AHR protein (PMID 14644660)
- the compound inhibits the reaction [Arsenic Trioxide results in increased phosphorylation of AKT1 protein] (PMID 21078540)
- the compound inhibits the reaction [Doxorubicin results in decreased phosphorylation of AKT1 protein] (PMID 30734460)
- [Cholesterol, LDL metabolite co-treated with the compound] results in increased expression of APOA1 mRNA (PMID 38115108)
- ATM protein affects the susceptibility to the compound (PMID 21177254)
- the compound inhibits the reaction [Doxorubicin results in increased expression of BAX protein] (PMID 30734460)
- [the compound co-treated with Arsenic Trioxide] results in decreased expression of BCL2 protein (PMID 21078540)
- the compound inhibits the reaction [Doxorubicin results in decreased expression of BCL2 protein] (PMID 30734460)
- [the compound co-treated with Arsenic Trioxide] results in decreased expression of BCL2L1 protein (PMID 21078540)
- the compound inhibits the reaction [IL1B protein results in increased expression of BCL3 mRNA] (PMID 12072388)
- Cycloheximide inhibits the reaction [[the compound co-treated with Zinc] results in increased expression of BGLAP mRNA] (PMID 17203194)
- Cycloheximide inhibits the reaction [[the compound co-treated with Zinc Sulfate] results in increased expression of BGLAP mRNA] (PMID 17203194)
- [the compound co-treated with Ethanol] results in increased expression of BGLAP mRNA (PMID 24872432)
- [the compound co-treated with Zinc] results in increased expression of BGLAP mRNA (PMID 17203194)
- [the compound co-treated with Zinc Sulfate] results in increased expression of BGLAP mRNA (PMID 17203194)
- Cycloheximide inhibits the reaction [the compound promotes the reaction [[Zinc Sulfate co-treated with CSF1 protein co-treated with TNFSF11 protein] results in increased expression of CASP3 mRNA]] (PMID 17295206)
- Cycloheximide inhibits the reaction [the compound promotes the reaction [Zinc Sulfate results in increased expression of CASP3 mRNA]] (PMID 17295206)
- Dichlororibofuranosylbenzimidazole inhibits the reaction [the compound promotes the reaction [[Zinc Sulfate co-treated with CSF1 protein co-treated with TNFSF11 protein] results in increased expression of CASP3 mRNA]] (PMID 17295206)
- Dichlororibofuranosylbenzimidazole inhibits the reaction [the compound promotes the reaction [Zinc Sulfate results in increased expression of CASP3 mRNA]] (PMID 17295206)
- [the compound co-treated with Arsenic Trioxide] results in decreased expression of CASP3 protein (PMID 21078540)
- the compound inhibits the reaction [Doxorubicin results in increased expression of CASP3 protein] (PMID 30734460)
- the compound promotes the reaction [[Zinc Sulfate co-treated with CSF1 protein co-treated with TNFSF11 protein] results in increased expression of CASP3 mRNA] (PMID 17295206)
- the compound promotes the reaction [Zinc Sulfate results in increased expression of CASP3 mRNA] (PMID 17295206)
- Zinc Sulfate promotes the reaction [the compound results in increased expression of CASP3 mRNA] (PMID 17295206)
- [the compound co-treated with daidzein] inhibits the reaction [Tetradecanoylphorbol Acetate results in decreased activity of CAT protein] (PMID 22981962)
- [mono-(2-ethylhexyl)phthalate co-treated with the compound] results in increased expression of CBR1 mRNA (PMID 34942354)
- Fulvestrant inhibits the reaction [the compound results in increased expression of CCKAR mRNA] (PMID 31593742)
- [the compound co-treated with Arsenic Trioxide] results in decreased expression of CCND1 protein (PMID 21078540)
- Fulvestrant inhibits the reaction [the compound results in increased expression of CD44 mRNA] (PMID 22553218)
- the compound inhibits the reaction [Cuprizone results in increased expression of CD68 mRNA] (PMID 30468814)
- the compound analog inhibits the reaction [lipopolysaccharide, Escherichia coli O111 B4 results in increased expression of CD80 protein] (PMID 25447760)
- the compound analog inhibits the reaction [lipopolysaccharide, Escherichia coli O111 B4 results in increased expression of CD86 protein] (PMID 25447760)
- the compound inhibits the reaction [Lipopolysaccharides results in increased expression of CD86 protein] (PMID 21945492)
- the compound inhibits the reaction [Lipopolysaccharides results in increased activity of CEBPB protein] (PMID 15832817)
- the compound promotes the reaction [Cyclic AMP results in increased activity of CFTR protein mutant form] (PMID 12556293)
- the compound inhibits the reaction [IL1B protein results in increased expression of CISH mRNA] (PMID 12072388)
- Cycloheximide inhibits the reaction [[the compound co-treated with Zinc] results in increased expression of COL1A1 mRNA] (PMID 17203194)
- Cycloheximide inhibits the reaction [[the compound co-treated with Zinc Sulfate] results in increased expression of COL1A1 mRNA] (PMID 17203194)
- [the compound co-treated with Zinc] results in increased expression of COL1A1 mRNA (PMID 17203194)
- [the compound co-treated with Zinc Sulfate] results in increased expression of COL1A1 mRNA (PMID 17203194)
- [lipopolysaccharide, E coli O55-B5 co-treated with the compound] results in increased expression of CRH mRNA (PMID 21816468)
- [lipopolysaccharide, E coli O55-B5 co-treated with the compound] results in increased expression of CRH protein (PMID 21816468)
- [lipopolysaccharide, E coli O55-B5 co-treated with the compound] results in decreased expression of CRHBP mRNA (PMID 21816468)
- [CSF1 protein co-treated with TNFSF11 protein co-treated with the compound] results in decreased expression of CTSK mRNA (PMID 17295206)
- the compound promotes the reaction [[CSF1 protein co-treated with TNFSF11 protein co-treated with Zinc Sulfate] results in decreased expression of CTSK mRNA] (PMID 17295206)
- the compound promotes the reaction [[CSF1 protein co-treated with TNFSF11 protein co-treated with Zinc Sulfate] results in decreased expression of NFATC1 mRNA] (PMID 17295206)
- Zinc Sulfate promotes the reaction [[CSF1 protein co-treated with TNFSF11 protein co-treated with the compound] results in decreased expression of CTSK mRNA] (PMID 17295206)
- Zinc Sulfate promotes the reaction [the compound results in decreased expression of CTSK mRNA] (PMID 17295206)
- Fulvestrant inhibits the reaction [the compound results in increased expression of CXCL15 mRNA] (PMID 22553218)
- the compound inhibits the reaction [Doxorubicin results in increased expression of CXCL15 protein] (PMID 30734460)
- the compound inhibits the reaction [IL1B protein results in increased expression of CXCL5 mRNA] (PMID 12072388)
- the compound inhibits the reaction [N-Formylmethionine Leucyl-Phenylalanine results in increased activity of CYBB protein] (PMID 29183754)
- [the compound co-treated with mono-(2-ethylhexyl)phthalate] results in increased expression of CYP11A1 mRNA (PMID 27181934)
- the compound inhibits the reaction [Acetaminophen results in increased activity of CYP2E1 protein] (PMID 23333575)
- ESR1 protein affects the susceptibility to the compound (PMID 21624456)
- ESR1 protein promotes the reaction [the compound results in increased phosphorylation of and results in increased activity of IGF1R protein] (PMID 10965916)
- ESR2 protein affects the reaction [the compound results in increased expression of SOD2 protein] (PMID 23526725)
- ESR2 protein affects the susceptibility to the compound (PMID 23526725)
- ESR2 protein alternative form inhibits the reaction [the compound results in increased expression of ESR2 protein] (PMID 27634370)
- [the compound co-treated with Dietary Fats] results in increased expression of ESR2 mRNA (PMID 31747621)
- NCOA1 protein promotes the reaction [the compound results in increased expression of ESR2 protein] (PMID 27634370)
- NCOA2 protein promotes the reaction [the compound results in increased expression of ESR2 protein] (PMID 27634370)
- NCOA2 protein promotes the reaction [the compound results in increased expression of ESR2 protein alternative form] (PMID 27634370)
- NCOA3 protein promotes the reaction [the compound results in increased expression of ESR2 protein] (PMID 27634370)
- NCOA3 protein promotes the reaction [the compound results in increased expression of ESR2 protein alternative form] (PMID 27634370)
- 2-chloro-5-nitrobenzanilide inhibits the reaction [the compound results in increased expression of FABP4 mRNA] (PMID 30920877)
- [the compound co-treated with mono-(2-ethylhexyl)phthalate] results in increased expression of FASN mRNA (PMID 27181934)
- [mono-(2-ethylhexyl)phthalate co-treated with the compound] results in increased expression of FOXO1 mRNA (PMID 34942354)
- the compound inhibits the reaction [SHH protein results in increased expression of GLI1 mRNA] (PMID 20395211)
- the compound promotes the reaction [Strychnine results in decreased activity of GLRA1 protein] (PMID 20719748)
- [the compound co-treated with mono-(2-ethylhexyl)phthalate] results in increased expression of HMGCR mRNA (PMID 27181934)
- [the compound results in decreased methylation of HMGN5 promoter] which results in increased expression of HMGN5 (PMID 22109888)
- the compound inhibits the reaction [Doxorubicin results in decreased expression of HMOX1 protein] (PMID 30734460)
- the compound inhibits the reaction [sodium arsenite results in increased expression of HMOX1 mRNA] (PMID 18404528)
- the compound inhibits the reaction [Vitamin A results in increased expression of HOXA1 mRNA] (PMID 23696197)
- Fulvestrant inhibits the reaction [the compound results in decreased expression of HOXA13 mRNA] (PMID 21810550)
- Fulvestrant inhibits the reaction [the compound results in decreased expression of HOXA9 mRNA] (PMID 21810550)
- the compound inhibits the reaction [IFNG protein results in increased abundance of Nitric Oxide] (PMID 12847270)
- the compound results in increased phosphorylation of and results in increased activity of IGF1R protein (PMID 10965916)
- the compound affects the reaction [[Tetradecanoylphorbol Acetate co-treated with Ionomycin] results in increased expression of and results in increased secretion of IL10 protein] (PMID 16716911)
- the compound affects the reaction [Dexamethasone results in increased expression of IL13RA2 mRNA] (PMID 29624291)
- the compound promotes the reaction [[Tetradecanoylphorbol Acetate co-treated with Ionomycin] results in increased expression of IL17A mRNA] (PMID 25583575)
- the compound inhibits the reaction [Estradiol results in increased expression of IL1A mRNA] (PMID 11473722)
- the compound analog inhibits the reaction [lipopolysaccharide, Escherichia coli O111 B4 results in increased expression of IL1B protein] (PMID 25447760)
- [the compound co-treated with daidzein] inhibits the reaction [Tetradecanoylphorbol Acetate results in increased expression of IL1B protein] (PMID 22981962)
- the compound inhibits the reaction [IL1B protein results in increased expression of PLK3 mRNA] (PMID 12072388)
- the compound inhibits the reaction [Lipopolysaccharides results in increased expression of IL1B mRNA] (PMID 24491678)

Compound: Genistein (MeSH D019833)
